A KEGG ortholog group

Functional classification:
- KEGG Orthology (KO) > Brite Hierarchies > Protein families: genetic information processing > Membrane trafficking
- Membrane trafficking > Exocytosis > Calcium ion-dependent exocytosis > DOC-2 proteins

Name of this ortholog: double C2-like domain-containing protein gamma
KEGG ortholog K19918
Symbol: DOC2G

Genes in model organisms:
- Mus musculus (house mouse): Doc2g
- Rattus norvegicus (rat): Doc2g

References:
- Pang ZP et al. Doc2 supports spontaneous synaptic transmission by a Ca(2+)-independent mechanism. Neuron 70:244-51 (2011) doi:10.1016/j.neuron.2011.03.011
